MNXR158128: reaction in the MetaNetX namespace

Reaction: Heptadecanoyl-ACP + 7 CO2 + 14 NADP(+) + 7 acyl carrier protein = Propanoyl-ACP + 7 carboxyacetyl-[acyl-carrier protein] + 14 NADPH
Not balanced or not checked.
Compounds:
- Heptadecanoyl-ACP (MNXM1093150; biggM:hepacp)
- CO2 (MNXM13; chebi:16526), CO2, charge 0, SMILES O=C=O
- NADP(+) (MNXM5; chebi:58349), C21H25N7O17P3, charge -3, SMILES NC(=O)C1=CC=C[N+]([C@@H]2O[C@H](COP(=O)([O-])OP(=O)([O-])OC[C@H]3O[C@@H](N4C=NC5=C4N=CN=C5N)[C@H](OP(=O)([O-])[O-])[C@@H]3O)[C@@H](O)[C@H]2O)=C1
- acyl carrier protein (named as in the source reaction)
- Propanoyl-ACP (MNXM1094048; biggM:propacp)
- carboxyacetyl-[acyl-carrier protein] (MNXM731937; chebi:17330), C3H3O3S*, charge 0, SMILES [*]SC(=O)CC(=O)O
- NADPH (MNXM738702; chebi:57783), C21H26N7O17P3, charge -4, SMILES NC(=O)C1=CN([C@@H]2O[C@H](COP(=O)([O-])OP(=O)([O-])OC[C@H]3O[C@@H](N4C=NC5=C4N=CN=C5N)[C@H](OP(=O)([O-])[O-])[C@@H]3O)[C@@H](O)[C@H]2O)C=CC1

The same reaction in each source database:
- BiGG HEPACP: 7 Acyl carrier protein + 7 CO2 CO2 + 14 Nicotinamide adenine dinucleotide phosphate + Heptadecanoyl-ACP = 7 Malonyl-[acyl-carrier protein] + 14 Nicotinamide adenine dinucleotide phosphate - reduced + Propanoyl-ACP
